Relations of Homo sapiens NF1P2 in Comparative Toxicogenomics Database, through Pathway Commons

NF1P2 is affected by Lactic Acid [PMID 30851411]; cadmium dichloride [PMID 26472689].